(R)-pantothenate biosynthesis in Bacillus cereus (strain B4264)

Class: Cofactor biosynthesis

Sub-pathway: (R)-pantoate from 3-methyl-2-oxobutanoate
Step 1 of 2: 3-methyl-2-oxobutanoate hydroxymethyltransferase, gene panB (BCB4264_A1595), UniProt B7HHU3, EC 2.1.2.11
  (6R)-5,10-methylene-5,6,7,8-tetrahydrofolate + 3-methyl-2-oxobutanoate + H2O = 2-dehydropantoate + (6S)-5,6,7,8-tetrahydrofolate [RHEA:11824]
  Cofactors: Mg(2+)
  Location: Cytoplasm
  Function: Catalyzes the reversible reaction in which hydroxymethyl group from 5,10-methylenetetrahydrofolate is transferred onto alpha-ketoisovalerate to form ketopantoate.
  Evidence for the pathway: by sequence model

Sub-pathway: beta-alanine from L-aspartate
Step 1 of 1: Aspartate 1-decarboxylase, gene panD (BCB4264_A1597), UniProt B7HHU5, EC 4.1.1.11
  L-aspartate + H(+) = beta-alanine + CO2 [RHEA:19497]
  Cofactors: pyruvate
  Location: Cytoplasm
  Evidence for the pathway: by sequence model

Sub-pathway: (R)-pantothenate from (R)-pantoate and beta-alanine
Step 1 of 1: Pantothenate synthetase, gene panC (BCB4264_A1596), UniProt B7HHU4, EC 6.3.2.1
  (R)-pantoate + beta-alanine + ATP = (R)-pantothenate + AMP + diphosphate + H(+) [RHEA:10912]
  Location: Cytoplasm
  Function: Catalyzes the condensation of pantoate with beta-alanine in an ATP-dependent reaction via a pantoyl-adenylate intermediate.
  Evidence for the pathway: by sequence model
